PXK: pathway-derived functional interactions
Reactome functional interaction network. Organism: Homo sapiens.

- PXK is acted on by [expression control] FOSL1.